Reaction: Thiamine diphosphate + 2-Oxoglutarate <-> CO2 + 3-Carboxy-1-hydroxypropyl-ThPP (SABIO-RK)

Homo sapiens: oxoglutarate dehydrogenase (succinyl-transferring) (EC 1.2.4.2).
  - 2-Oxoglutarate + Thiamine diphosphate => 3-Carboxy-1-hydroxypropyl-ThPP + CO2; recombinant; pH 7, 37 °C; concentration(2,6-Dichloroindophenol) 8e-05 M, Vmax 2.967e-05 ± 6.667e-06 mol s^-1 g^-1, concentration(unknown compound) 0.01 to 0.015 mg/ml, kcat 6.7 s^-1, concentration(2-Oxoglutarate) 0.002 M, concentration(Thiamine diphosphate) 0.0005 M